Regulon: Bphy_4590 regulon
Organism: Burkholderia glumae BGR1
Source: RegPrecise 3
Regulator type: Transcription factor
Regulation mode: repressor
Size: 4 genes in 1 operons
Method: comparative genomics reconstruction; positions are relative to the first gene's start codon
Biological process: Sugar utilization
Regulator family: LacI
Regulator locus tag: bglu_2g08870
Regulog: Bphy_4590 - Burkholderia

Regulated operons:
Operon Bphy_4591-Bphy_4592-COG0329-Bphy_4590
  Sites: CCATGTAAGCGCTAACATTT at -125 (score 6.7); AAATGTAAGCGCTAACATCA at -49 (score 6.1)
  Bphy_4591 (bglu_2g08900): Predicted sugar kinase
  Bphy_4592 (bglu_2g08890): Predicted sugar transporter
  COG0329 (bglu_2g08880): predited dihydrodipicolinate synthase/N-acetylneuraminate lyase family protein
  Bphy_4590 (bglu_2g08870): Predicted transcriptional regulator, LacI family
